Organism: Citrobacter koseri ATCC BAA-895
Source: RegPrecise 3
Regulator type: Transcription factor
Regulation mode: repressor (activator)
Size: 2 genes in 1 operons
Method: comparative genomics reconstruction; positions are relative to the first gene's start codon

Regulated operons:
- nanA-nanT. Site: CTGGTATAACAGGTATAAAGGTA at -60 (score 8.2). Genes: nanA (CKO_04629): N-acetylneuraminate lyase (EC 4.1.3.3); nanT (CKO_04628): Sialic acid transporter (permease) NanT.

Regulon: NanR regulon
Biological process: Sialic acid utilization
Effector: N-acetylneuraminic acid
Regulator family: GntR/Others
Regulator locus tag: CKO_04630
Regulog: NanR - Enterobacteriales
